MNXR201128: reaction in the MetaNetX namespace

Reaction: adenosine 3',5'-bisphosphate + 17beta-estradiol 3-O-(3-sulfo-beta-D-glucuronate) 17-sulfate + H(+) = 3'-phosphoadenylyl sulfate + 17beta-estradiol 3-O-(beta-D-glucuronate) 17-sulfate
Mass and charge balanced.
Compounds:
- adenosine 3',5'-bisphosphate (MNXM1103458; chebi:58343), C10H11N5O10P2, charge -4, SMILES NC1=NC=NC2=C1N=CN2[C@@H]1O[C@H](COP(=O)([O-])[O-])[C@@H](OP(=O)([O-])[O-])[C@H]1O
- 17beta-estradiol 3-O-(3-sulfo-beta-D-glucuronate) 17-sulfate (MNXM1372835; chebi:178094), C24H29O14S2, charge -3, SMILES C[C@]12CC[C@@H]3C4=C(C=C(O[C@@H]5O[C@H](C(=O)[O-])[C@@H](O)[C@H](OS(=O)(=O)[O-])[C@H]5O)C=C4)CC[C@H]3[C@@H]1CC[C@@H]2OS(=O)(=O)[O-]
- H(+) (MNXM1; mnx:PROTON), H, charge 1, SMILES [H+]
- 3'-phosphoadenylyl sulfate (MNXM1104555; chebi:58339), C10H11N5O13P2S, charge -4, SMILES NC1=NC=NC2=C1N=CN2[C@@H]1O[C@H](COP(=O)([O-])OS(=O)(=O)[O-])[C@@H](OP(=O)([O-])[O-])[C@H]1O
- 17beta-estradiol 3-O-(beta-D-glucuronate) 17-sulfate (MNXM33674; chebi:178095), C24H30O11S, charge -2, SMILES C[C@]12CC[C@@H]3C4=C(C=C(O[C@@H]5O[C@H](C(=O)[O-])[C@@H](O)[C@H](O)[C@H]5O)C=C4)CC[C@H]3[C@@H]1CC[C@@H]2OS(=O)(=O)[O-]

The same reaction in each source database:
- Rhea 68660: 17beta-estradiol 3-O-(beta-D-glucuronate) 17-sulfate + 3'-phosphoadenylyl sulfate = 17beta-estradiol 3-O-(3-sulfo-beta-D-glucuronate) 17-sulfate + adenosine 3',5'-bisphosphate + H(+)
